Construction procedures and wound healing mechanisms of BEV-pVEGF
Bioengineered probiotics derived bacterial extracellular vesicle as bioactive nanocarrier for the local VEGF expression to accelerate wound healing. Zelin Zheng, et al. J Nanobiotechnology. 2026;24(NA). PMC13032319, F1

The construction procedures and wound healing mechanisms of BEV-pVEGF. Shuttle plasmid pVEGF was firstly synthesized and then transfected into Escherichia coli Nissle 1917 to construct the recombinant EcN-pVEGF, which could be cultured to generate the pVEGF containing extracellular vesicles BEV-pVEGF. The BEV-pVEGF could not only deliver the exogenous pVEGF to HUVEC, promoting its proliferation, migration, and angiogenesis; but could also deliver the endogenous miR-21-5p to HaCaT, activating its PI3K-AKT signaling pathway and promoting its proliferation and migration. The subcutaneous administration of BEV-pVEGF on mouse with full thickness wounds expedited the vascularized granulation tissue formation and re-epithelialization, facilitating the timely wound closure without any obvious immunogenicity and toxicity

Automatic matches of the figure's words to Homo sapiens gene names (unchecked): MTCO2P12, SLC25A29, MTOR, AKT1, AKT2, AKT3, HIF1A, PIK3CA, PIK3CB, PIK3CD, PIK3CG, PIK3R3, PIK3R4, PIK3R5, PIK3R6, PIK3R1, PIK3R2, VEGFA
